Molecular and clinical profiles of syndecan-1 in solid and hematological cancer for prognosis and precision medicine
Molecular and clinical profiles of syndecan-1 in solid and hematological cancer for prognosis and precision medicine. Mohamed R. Akl, et al. Oncotarget. 2015 Oct 6;6(30):28693-28715. PMC4745686, F3

. General mechanisms of action of SDC1 pathway inhibitors are depicted.

Text mining of the figure suggests these Homo sapiens genes: FGF7, MMP10, FGF19, FGF16, MMP25, MMP21, MMP20, FGF1, FGF14, MMP11, FGF23, FGF18, FGF17, IGF1R, MMP15, MMP16, MMP17, MMP1, MMP28, MMP23B, MMP7, MMP8, MMP9, FGF13, MMP12, MMP24, MMP14, FGF5, FGF6, FGF8, MMP19, MMP2, MMP3, FGF12, FGF3, MMP13, FGF20, FGF2, FGF11, FGF4, MMP27, FGF10, FGF21, FGF9, FGF22
